Organism: Mus musculus
Source: CORUM 5.0

Subunits:
- Pola1
- Pola2
- Prim1
- Prim2

Complex: DNA polymerase alpha-primase complex